daam1b (ZFIN:ZDB-GENE-030131-4212)
Organism: Danio rerio
Type: Gene Ontology causal activity model

Annotated activities:
- daam1b acts causally upstream of or within convergent extension [direct assay: PMID 17412835]